# Cad (carbamoyl-phosphate synthetase 2, aspartate transcarbamylase, and dihydroorotase)

Organism: Cricetulus griseus
Source: PhosphoSitePlus kinase-substrate dataset
Notation: residue and position, then seven residues on each side, with modifiable residues in lower case

Substrates (1):
- Cad (carbamoyl-phosphate synthetase 2, aspartate transcarbamylase, and dihydroorotase): T1037 QQCRVLGtSPEAIDS (in vitro)
